Caption: Quantitative metabolomic profiling of key metabolites in the butanoate pathway in biofilm and planktonic P. aeruginosa grown under static conditions (PLST). The box plots (panel A) represent normalized metabolite quantities in biofilm (red) and PLST (green) cells. The boxes represent upper and lower quartiles, black circles represent independent metabolite quantity values of each sample, black bars within the boxes indicate median, yellow diamonds represent the mean value and whiskers extend to represent the overall range (minimum and maximum values) of metabolites quantities. An emphasized horizontal red line serves as a reference, marking the optimal cutoff between the two groups. Metabolite abundances were normalized to sample median and auto-scaled (mean-centered and divided by standard deviation for each metabolite). “FC” indicates fold change of each metabolite in biofilm compared to PLST cells. A metabolic pathway (panel B) illustrating the metabolites of butanoate metabolism branch that increased (depicted as green) or decreased (depicted as red) in biofilm cells compared to planktonic cells grown under static conditions
Paper: Untargeted metabolomics unveiled the role of butanoate metabolism in the development of Pseudomonas aeruginosa hypoxic biofilm. Ahmed G. Abdelhamid, et al. Front Cell Infect Microbiol. 2024;14(NA). PMC10904581, F5
Pathway figure: Quantitative metabolomic profiling of key metabolites in the butanoate pathway in biofilm and planktonic P
